BIVM (Homo sapiens): relations recorded in Comparative Toxicogenomics Database
Gene-to-gene relations here were derived automatically, often by joining two papers through a shared chemical. They need not mean that one gene acts on the other.

BIVM has its expression controlled by INS [PMID 28628672]; NOG [PMID 27188386].
BIVM is affected by 17beta-estradiol [PMID 22574217]; 3-isobutyl-1-methyl-7H-xanthine [PMID 28628672]; 4,4'-sulfonyldiphenol [PMID 28628672]; CGP 52608 [PMID 28238834]; Copper [PMID 20971185]; N(alpha)-methyl-L-tryptophan [PMID 31054353]; acrolein [PMID 32699268]; acrylamide [PMID 32763439]; aflatoxin B1 [PMID 27153756]; all-trans-retinoic acid [PMID 33167477]; alpha-pinene [PMID 32699268]; butanal [PMID 26079696]; carbamazepine [PMID 25979313]; copper(II) sulfate [PMID 19549813]; cyclosporin A [PMID 20106945, 25562108]; dexamethasone [PMID 28628672]; diallyl trisulfide [PMID 34995734]; dorsomorphin [PMID 27188386]; doxorubicin [PMID 29803840]; ethanol [PMID 23378141]; indometacin [PMID 28628672]; ozone [PMID 32699268]; paracetamol [PMID 21420995, 29067470, 33387578]; quercetin [PMID 21632981]; temozolomide [PMID 31758290].
BIVM is affected by trichostatin A [PMID 26272509, 27188386]; valproic acid [PMID 23179753, 24935251, 25979313]; volatile organic compound [PMID 32699268]; zoledronic acid [PMID 24714768].
BIVM is in a complex with RORA.